GINsim logical model, repository Karinaovedal/Master-thesis: MacPol_2 (part 2 of 2)

Tumor necrosis factor alpha, external stimuli.

- Insulin-like growth factor 1: symbol IGF1_e; levels 0-1; fixed. Insulin-like growth factor I, external stimulus.  An entity that is functionally related to insulin, but is known to be more growth-promoting.   Type: Stimuli  Genecard aliases: IGF, MGF, IGF1A, IBP1
- Insulin-like growth factor 1 receptor: symbol IGF1R; levels 0-1. Insulin-like growth factor 1 receptor. Binds IGF-1 with high affinity.   Type: Receptor  Genecard aliases: JTK13, CDD221, IGFR, MGC18216
- Hepatocyte growth factor: symbol HGF; levels 0-1. Hepatocyte growth factor.   Acts as a growth factor for a broad spectrum of tissues and cell types.  Type: M2  Genecard aliases: DFNB97, HGFR, RCCP2, MET, AUTS9, DA11
- Tumor necrosis factor alpha: symbol TNFa_e; levels 0-1; fixed. Tumor necrosis factor alpha, external stimuli.  It is mainly secreted by macrophages and can induce cell death of certain tumor cell lines [1].  Type: Stimuli  Genecard aliases: TNF, TNFSF2, DIF, APC1 Protein, Cachectin, TNLG1F
- Tumor necrosis factor receptor: symbol TNFR; levels 0-1. Tumor necrosis factor receptor.  Receptor for TNFa, collectively refers to the two receptors TNFRSF1A/TNFR1 and  TNFRSF1B/TNFBR.  Type: Receptor
- TNF receptor-associated factor 2: symbol TRAF2; levels 0-1. TNF receptor-associated factor 2.  Regulates activation of NF-kappa-B and JNK. Is crucial in the regulations of cell survival and apoptosis.  Type: M1  Genecard aliases: TRAP3, RNF117, TRAP
- Mitogen-activated protein kinase kinase kinase 7 with a postranslational modification at K63: symbol TAK1K63; levels 0-1. Mitogen-activated protein kinase kinase kinase 7 with a postranslational modification (ubiquitination) at K63.  It has been proposed that K63-linked ubiquitination or close proximity-dependent transphosphorylation may be responsible for TAK1 activation [2].  Type: M1  Genecard aliases: MAP3K7, MEKK7, TAK1, TGF1A,  CSCF, FMD2, M3K7
- SMAD heterotrimeric complex: symbol SMADhtc; levels 0-1. SMAD heterotrimeric complex, more precisely called the SMAD2/3/4 protein complex [1].  Type: M2
- Mitogen-activated kinase 7: symbol TAK1K158; levels 0-1. TAK1 with a postranslational ubiquitination at K158.   Entity is commonly referred to as Mitogen-activated kinase kinase 7 [2].   Type: M2  Genecard aliases: MAP3K7, MEKK7, TAK1, TGF1A,  CSCF, FMD2, M3K7
- Mothers against decapentaplegic homolog 7: symbol SMAD7; levels 0-1. Mothers against decapentaplegic homolog 7.  Is an antagonist of signaling by TGFb-1 superfamily members.  Type: M2  Genecard aliases: MADH7, MADH8, HSMAD7, CRCS3
- Mothers against decapentaplegic homolog 6: symbol SMAD6; levels 0-1. Mothers against decapentaplegic homolog 6. SMAD6 is known to be inhibitory, and thus negatively regulates signaling downstream of it.   Type: M2  Genecard aliases: MADH6, MADH7, HSMAD6, AOVD2
- Myeloid differentiation primary response 88: symbol MyD88; levels 0-1. Myeloid differentiation primary response 88; an adapter protein of IL-1R and TLR4.  Type: M1  Genecard aliases: MYD88D, IMD68, WM1
- E3 ubiquitin-protein ligase pellino homolog 1: symbol Pell1; levels 0-1. E3 ubiquitin-protein ligase pellino homolog 1.  Catalyzes the covalent attachment of ubiquitin moieties onto substrate proteins.   Type: M1  Genecard aliases: Peli1, EC 2.3.2.27, PRISM
- Prostaglandin E2 receptor EP4 subtype: symbol EP2R; levels 0-1. Prostaglandin E2 receptor EP4 subtype (PTGER2).  Receptor for prostaglandin E2 (PGE2). The activity of this receptor is mediated by G(s) proteins that stimulate adenylate cyclase.

Logical rules
- Interferon gamma receptor: level 1 if IFNg; otherwise 0
   inputs: Interferon gamma (activates)
- Purinergic P2 receptor: level 1 if IFNg; otherwise 0
   inputs: Interferon gamma (activates)
- Granulocyte-macrophage colony-stimulating factor receptor subunit alpha: level 1 if GMCSF; otherwise 0
   inputs: Granulocyte-macrophage colony-stimulating factor (activates)
- Interleukin-6 receptor: level 1 if IL6_e and not SOCS3; otherwise 0
   inputs: Interleukin 6 (activates), Suppressor of cytokine signaling 3 (inhibits)
- Interleukine 1 beta receptor: level 1 if IL1b_e; otherwise 0
   inputs: Interleukin-1 beta (IL1b_e) (activates)
- Toll-like receptor 4: level 1 if LPS; otherwise 0
   inputs: Lipopolysaccharide (activates)
- Fc receptor: level 1 if IC and LPS; otherwise 0
   inputs: Lipopolysaccharide (activates), Immune complexes (activates)
- Interleukin-4 receptor subunit alpha: level 1 if IL4 or IL13 or IL6R; otherwise 0
   inputs: Interleukin-13 (activates), Interleukin-4 (activates), Interleukin-6 receptor (activates)
- Interleukin-10 receptor: level 1 if IL10_e; otherwise 0
   inputs: Interleukin-10 (IL10_e) (activates)
- Prostaglandin E2 receptor EP4 subtype (EP4R): level 1 if PGE2_e; otherwise 0
   inputs: PGE2_e (activates)
- Signal transducer and activator of transcription 5: level 1 if CSF2RA or IFNgR; otherwise 0
   inputs: Granulocyte-macrophage colony-stimulating factor receptor subunit alpha (activates), Interferon gamma receptor (activates)
- Signal transducer and activator of transcription 1: level 1 if (IL6R or IFNgR or IRF5) and not (SOCS1 or STAT3 or PPARG or STAT6); otherwise 0
   inputs: Signal transducer and activator of transcription 6 (inhibits), Signal transducer and activator of transcription 3 (inhibits), Interferon regulatory factor 5 (activates), Interferon gamma receptor (activates), Interleukin-6 receptor (activates), Suppressor of cytokine signaling 1 (inhibits), Peroxisome proliferator-activated receptor gamma (inhibits)
- Interferon regulatory factor 5: level 1 if (STAT5 or IFNgR or IRF3) and not IRF4; otherwise 0
   inputs: Signal transducer and activator of transcription 5 (activates), Interferon regulatory factor 3 (activates), Interferon gamma receptor (activates), Interferon regulatory factor 4 (inhibits)
- Interferon regulatory factor 3: level 1 if TBK1 or Pell1; otherwise 0
   inputs: E3 ubiquitin-protein ligase pellino homolog 1 (activates), TANK-binding kinase 1 (activates)
- Interferon beta: level 1 if IRF3; otherwise 0
   inputs: Interferon regulatory factor 3 (activates)
- Nuclear factor NF-kappa-B: level 1 if RelA and not (PPARG or KLF4 or STAT6 or EP4R or cMET); otherwise 0
   inputs: Prostaglandin E2 receptor EP4 subtype (EP4R) (inhibits), Signal transducer and activator of transcription 6 (inhibits), Receptor tyrosine kinase (inhibits), Transcription factor p65 (activates), Krueppel-like factor 4 (inhibits), Peroxisome proliferator-activated receptor gamma (inhibits), Transforming growth factor receptor (activates)
- Transcription factor p65: level 1 if (IRF5 or TNFa or SOCS3 or TAK1K63) and TRAF6 and not SOCS1; otherwise 0
   inputs: TNF receptor-associated factor 6 (activates), Interferon regulatory factor 5 (activates), Suppressor of cytokine signaling 3 (activates), Suppressor of cytokine signaling 1 (inhibits), Tumor necrosis factor alpha (TNFa) (activates), Mitogen-activated protein kinase kinase kinase 7 with a postranslational modification at K63 (activates)
- Interleukin-1 alpha: level 1 if NFkB and IRF5; otherwise 0
   inputs: Interferon regulatory factor 5 (activates), Nuclear factor NF-kappa-B (activates)
- Interferon alpha: level 1 if IRF5 and IRF3; otherwise 0
   inputs: Interferon regulatory factor 3 (activates), Interferon regulatory factor 5 (activates)
- Inducible nitric oxide synthase: level 1 if STAT1 and NFkB and not PPARG; otherwise 0
   inputs: SNAIL (inhibits), Peroxisome proliferator-activated receptor gamma (inhibits), Signal transducer and activator of transcription 1 (activates), Nuclear factor NF-kappa-B (activates)
- Interleukin-1 beta (IL1b): level 1 if (NFkB and IRF5 and not STAT1 and VEGFR) or (STAT1 and NFkB and VEGFR) or VEGFR; otherwise 0
   inputs: Interferon regulatory factor 5 (activates), Vascular endothelial growth factor receptor (activates), Signal transducer and activator of transcription 1 (activates), Nuclear factor NF-kappa-B (activates)
- Tumor necrosis factor alpha (TNFa): level 1 if (VEGFR or IRF5 or NFkB or ERK) and not SNAIL; otherwise 0
   inputs: SNAIL (inhibits), Interferon regulatory factor 5 (activates), Extracellular signal-regulated kinase (activates), Vascular endothelial growth factor receptor (activates), Nuclear factor NF-kappa-B (activates)
- Interleukin-12: level 1 if (NFkB or STAT1 or IRF5 or p38) and not (ERK or SNAIL); otherwise 0
   inputs: SNAIL (inhibits), Interferon regulatory factor 5 (activates), Extracellular signal-regulated kinase (inhibits), Mitogen-activated protein kinase 11 (activates), Signal transducer and activator of transcription 1 (activates), Nuclear factor NF-kappa-B (activates)
- C-C motif chemokine 4: level 1 if NFkB; otherwise 0
   inputs: Nuclear factor NF-kappa-B (activates)
- C-C motif chemokine 2: level 1 if STAT1 or NFkB; otherwise 0
   inputs: Signal transducer and activator of transcription 1 (activates), Nuclear factor NF-kappa-B (activates)
- T-lymphocyte activation antigen: level 1 if NFkB; otherwise 0
   inputs: SNAIL (inhibits), Nuclear factor NF-kappa-B (activates)
- C-C chemokine receptor type 7: level 1 if NFkB; otherwise 0
   inputs: Nuclear factor NF-kappa-B (activates)
- TANK-binding kinase 1: level 1 if TLR4; otherwise 0
   inputs: Toll-like receptor 4 (activates)
- TNF receptor-associated factor 6: level 1 if (MyD88 or CSF2RA or TGFR) and not (FCGR and SOCS3); otherwise 0
   inputs: Myeloid differentiation primary response 88 (activates), Granulocyte-macrophage colony-stimulating factor receptor subunit alpha (activates), Suppressor of cytokine signaling 3 (inhibits), Fc receptor (inhibits), Transforming growth factor receptor (activates)
- c-Jun N-terminal kinase: level 1 if TRAF6 or TNFR or TAK1K63 or TAK1K158; otherwise 0
   inputs: TNF receptor-associated factor 6 (activates), Tumor necrosis factor receptor (activates), Mitogen-activated kinase 7 (activates), Mitogen-activated protein kinase kinase kinase 7 with a postranslational modification at K63 (activates)
- Mitogen-activated protein kinase 11: level 1 if TRAF6 or EP4R or TNFR or TAK1K63 or TAK1K158; otherwise 0
   inputs: Prostaglandin E2 receptor EP4 subtype (EP4R) (activates), TNF receptor-associated factor 6 (activates), Tumor necrosis factor receptor (activates), Mitogen-activated kinase 7 (activates), Mitogen-activated protein kinase kinase kinase 7 with a postranslational modification at K63 (activates)
- MAP kinase-interacting serine/threonine-protein kinase 1: level 1 if ERK or p38; otherwise 0
   inputs: Extracellular signal-regulated kinase (activates), Mitogen-activated protein kinase 11 (activates)
- Suppressor of cytokine signaling 3: level 1 if (not NFkB and not STAT6 and STAT3) or (NFkB and not STAT6); otherwise 0
   inputs: Signal transducer and activator of transcription 6 (inhibits), Signal transducer and activator of transcription 3 (activates), Nuclear factor NF-kappa-B (activates)
- AP-1 complex: level 1 if p38 and not PPARG; otherwise 0
   inputs: Mitogen-activated protein kinase 11 (activates), Peroxisome proliferator-activated receptor gamma (inhibits)
- Interleukin-6: level 1 if AP1 or NFkB; otherwise 0
   inputs: AP-1 complex (activates), Nuclear factor NF-kappa-B (activates)
- Interleukin-1 receptor antagonist protein: level 1 if p38 or STAT3; otherwise 0
   inputs: Signal transducer and activator of transcription 3 (activates), Mitogen-activated protein kinase 11 (activates)
- Extracellular signal-regulated kinase: level 1 if (not TLR4 and FCGR and not EP4R and not p38 and TNFR and cMET and TAK1K158) or (TLR4 and not EP4R and not p38 and TNFR and not EP4R and not p38 and TNFR and TAK1K158 and cMET and TAK1K158) or PI3K; otherwise 0
   inputs: Prostaglandin E2 receptor EP4 subtype (EP4R) (inhibits), Receptor tyrosine kinase (activates), Tumor necrosis factor receptor (activates), Phosphatidylinositol 3-kinase (activates), Mitogen-activated kinase 7 (activates), Mitogen-activated protein kinase 11 (inhibits), Toll-like receptor 4 (activates), Fc receptor (activates)
- Peroxisome proliferator-activated receptor gamma: level 1 if STAT6 and KLF4; otherwise 0
   inputs: Signal transducer and activator of transcription 6 (activates), Krueppel-like factor 4 (activates)
- Lysine-specific demethylase 6B: level 1 if STAT6 or CSF2RA; otherwise 0
   inputs: Signal transducer and activator of transcription 6 (activates), Granulocyte-macrophage colony-stimulating factor receptor subunit alpha (activates)
- Signal transducer and activator of transcription 6: level 1 if IL4RA or EP4R; otherwise 0
   inputs: Prostaglandin E2 receptor EP4 subtype (EP4R) (activates), Interleukin-4 receptor subunit alpha (activates)
- Suppressor of cytokine signaling 1: level 1 if STAT6; otherwise 0
   inputs: Signal transducer and activator of transcription 6 (activates)
- Krueppel-like factor 4: level 1 if STAT6; otherwise 0
   inputs: Signal transducer and activator of transcription 6 (activates)
- Interferon regulatory factor 4: level 1 if (JMJD3 and STAT6) or IGF1R; otherwise 0
   inputs: Signal transducer and activator of transcription 6 (activates), Lysine-specific demethylase 6B (activates), Insulin-like growth factor 1 receptor (activates)
- Transcription factor Maf: level 1 if STAT6; otherwise 0
   inputs: Signal transducer and activator of transcription 6 (activates)
- Arginase-1: level 1 if STAT6 and KLF4; otherwise 0
   inputs: Signal transducer and activator of transcription 6 (activates), Phosphatidylinositol 3-kinase (activates), Krueppel-like factor 4 (activates)
- Cell surface glycoprotein CD200 receptor 1: level 1 if STAT6; otherwise 0
   inputs: Signal transducer and activator of transcription 6 (activates)
- C-C motif chemokine 18: level 1 if STAT6 and not STAT1; otherwise 0
   inputs: Signal transducer and activator of transcription 6 (activates), Signal transducer and activator of transcription 1 (inhibits)
- C-C motif chemokine 17: level 1 if IRF4 or IGF1R; otherwise 0
   inputs: Interferon regulatory factor 4 (activates), Insulin-like growth factor 1 receptor (activates)
- C-C motif chemokine 22: level 1 if IRF4 or IGF1R; otherwise 0
   inputs: Interferon regulatory factor 4 (activates), Insulin-like growth factor 1 receptor (activates)
- Macrophage mannose receptor 1 MRC1: level 1 if (KLF4 and STAT3) or KLF4; otherwise 0
   inputs: Signal transducer and activator of transcription 3 (activates), Krueppel-like factor 4 (activates)
- Interleukin-10 (IL10): level 1 if (STAT3 or cMaf or ERK or PPARG or AP1 or cMET) and not IRF5; otherwise 0
   inputs: Signal transducer and activator of transcription 3 (activates), Receptor tyrosine kinase (activates), SNAIL (activates), Interferon regulatory factor 5 (inhibits), Extracellular signal-regulated kinase (activates), Transcription factor Maf (activates), AP-1 complex (activates), Peroxisome proliferator-activated receptor gamma (activates)
- Signal transducer and activator of transcription 3: level 1 if (IGF1R or PI3K or IL10R or EP4R or IL6R) and not (SOCS1 or SOCS3 or STAT5); otherwise 0
   inputs: Prostaglandin E2 receptor EP4 subtype (EP4R) (activates), Signal transducer and activator of transcription 5 (inhibits), Interleukin-10 receptor (activates), Phosphatidylinositol 3-kinase (activates), Interleukin-6 receptor (activates), Suppressor of cytokine signaling 3 (inhibits), Insulin-like growth factor 1 receptor (activates), Suppressor of cytokine signaling 1 (inhibits)
- Transforming growth factor beta-1 proprotein: level 1 if STAT3 or cMET; otherwise 0
   inputs: Signal transducer and activator of transcription 3 (activates), Receptor tyrosine kinase (activates)
- Scavenger receptor cysteine-rich type 1 protein M130: level 1 if STAT3; otherwise 0
   inputs: Signal transducer and activator of transcription 3 (activates)
- Cytosolic phospholipase A2: level 1 if (not NFkB and not JNK and not p38 and not MNK1 and ERK and Ca2) or (not NFkB and not JNK and not p38 and MNK1 and Ca2) or (not NFkB and not JNK and p38 and Ca2) or (not NFkB and JNK and Ca2) or (NFkB and Ca2); otherwise 0
   inputs: MAP kinase-interacting serine/threonine-protein kinase 1 (activates), Calcium (2+) (activates), Extracellular signal-regulated kinase (activates), Mitogen-activated protein kinase 11 (activates), Nuclear factor NF-kappa-B (activates), c-Jun N-terminal kinase (activates)
- Protaglandin E2: level 1 if COX2 and cPLA2a; otherwise 0
   inputs: Cytochrome c oxidase subunit 2 (activates), Cytosolic phospholipase A2 (activates)
- Cytochrome c oxidase subunit 2: level 1 if (AP1 or ERK or cPLA2a) and NFkB and not PPARG; otherwise 0
   inputs: Extracellular signal-regulated kinase (activates), Cytosolic phospholipase A2 (activates), AP-1 complex (activates), Peroxisome proliferator-activated receptor gamma (inhibits), Nuclear factor NF-kappa-B (activates)
- Calcium (2+): level 1 if P2R; otherwise 0
   inputs: Purinergic P2 receptor (activates)
- Receptor tyrosine kinase: level 1 if HGF_e; otherwise 0
   inputs: Hepatocyte growth factor (HGF_e) (activates)
- Phosphatidylinositol 3-kinase: level 1 if cMET or TGFR or IGF1R or VEGFR or EP2R or EP4R; otherwise 0
   inputs: Prostaglandin E2 receptor EP4 subtype (EP4R) (activates), Receptor tyrosine kinase (activates), Prostaglandin E2 receptor EP4 subtype (EP2R) (activates), Insulin-like growth factor 1 receptor (activates), Vascular endothelial growth factor receptor (activates), Transforming growth factor receptor (activates)
- Transforming growth factor receptor: level 1 if TGFb_e; otherwise 0
   inputs: Transforming growth factor beta-1 (activates)
- SNAIL: level 1 if PI3K; otherwise 0
   inputs: Phosphatidylinositol 3-kinase (activates)
- Vascular endothelial growth factor receptor: level 1 if VEGF_e; otherwise 0
   inputs: Vascular endothelial growth factor (VEGF_e) (activates)
- Programmed cell death 1 ligand 1: level 1 if VEGFR; otherwise 0
   inputs: Vascular endothelial growth factor receptor (activates)
- Vascular endothelial growth factor (VEGF): level 1 if STAT3; otherwise 0
   inputs: Signal transducer and activator of transcription 3 (activates)
- Insulin-like growth factor 1 (IGF1): level 1 if IL4RA; otherwise 0
   inputs: Interleukin-4 receptor subunit alpha (activates)
- Insulin-like growth factor 1 receptor: level 1 if IGF1_e; otherwise 0
   inputs: Insulin-like growth factor 1 (IGF1_e) (activates)
- Hepatocyte growth factor (HGF): level 1 if EP2R; otherwise 0
   inputs: Prostaglandin E2 receptor EP4 subtype (EP2R) (activates)
- Tumor necrosis factor receptor: level 1 if TNFa_e; otherwise 0
   inputs: Tumor necrosis factor alpha (TNFa_e) (activates)
- TNF receptor-associated factor 2: level 1 if TNFR; otherwise 0
   inputs: Mothers against decapentaplegic homolog 7 (inhibits), Tumor necrosis factor receptor (activates)
- Mitogen-activated protein kinase kinase kinase 7 with a postranslational modification at K63: level 1 if TRAF2 or TRAF6 or Pell1; otherwise 0
   inputs: E3 ubiquitin-protein ligase pellino homolog 1 (activates), TNF receptor-associated factor 6 (activates), TNF receptor-associated factor 2 (activates)
- SMAD heterotrimeric complex: level 1 if TGFR; otherwise 0
   inputs: Transforming growth factor receptor (activates)
- Mitogen-activated kinase 7: level 1 if TGFR; otherwise 0
   inputs: Transforming growth factor receptor (activates)
- Mothers against decapentaplegic homolog 7: level 1 if SMADhtc; otherwise 0
   inputs: SMAD heterotrimeric complex (activates)
- Mothers against decapentaplegic homolog 6: level 1 if SMADhtc and not ERK; otherwise 0
   inputs: Extracellular signal-regulated kinase (inhibits), SMAD heterotrimeric complex (activates)
- Myeloid differentiation primary response 88: level 1 if (IL1R or TLR4) and not SMAD6; otherwise 0
   inputs: Interleukine 1 beta receptor (activates), Mothers against decapentaplegic homolog 6 (inhibits), Toll-like receptor 4 (activates)
- E3 ubiquitin-protein ligase pellino homolog 1: level 1 if TBK1 and (not SMAD6 or not SMAD7); otherwise 0
   inputs: Mothers against decapentaplegic homolog 7 (inhibits), TANK-binding kinase 1 (activates), Mothers against decapentaplegic homolog 6 (inhibits)
- Prostaglandin E2 receptor EP4 subtype (EP2R): level 1 if PGE2_e; otherwise 0
   inputs: PGE2_e (activates)